Pathway: enterobacterial common antigen biosynthesis
Organism: Cronobacter sakazakii (strain ATCC BAA-894) (Enterobacter sakazakii)

Class: Bacterial outer membrane biogenesis

Member: UDP-N-acetyl-D-mannosaminuronic acid transferase, gene wecG (ESA_03765), UniProt A7MQI6, EC 2.4.1.180
  UDP-N-acetyl-alpha-D-mannosaminouronate + N-acetyl-alpha-D-glucosaminyl-di-trans,octa-cis-undecaprenyl diphosphate = beta-D-ManNAcA-(1->4)-alpha-D-GlcNAc-di-trans,octa-cis-undecaprenyl diphosphate + UDP + H(+) [RHEA:28366]
  Function: Catalyzes the synthesis of Und-PP-GlcNAc-ManNAcA (Lipid II), the second lipid-linked intermediate involved in enterobacterial common antigen (ECA) synthesis.
  Evidence for the pathway: by sequence model
Member: Probable ECA polymerase, gene wzyE (ESA_03766), UniProt A7MQI7
  Location: Cell inner membrane; Multi-pass membrane protein
  Function: Probably involved in the polymerization of enterobacterial common antigen (ECA) trisaccharide repeat units.
  Evidence for the pathway: by sequence model
